Pathway: dimethylallyl diphosphate biosynthesis
Organism: Blochmanniella pennsylvanica (strain BPEN)

Class: Isoprenoid biosynthesis

Sub-pathway: dimethylallyl diphosphate from (2E)-4-hydroxy-3-methylbutenyl diphosphate
Step 1 of 1: 4-hydroxy-3-methylbut-2-enyl diphosphate reductase, gene ispH (BPEN_124), UniProt Q493S1, EC 1.17.7.4
  isopentenyl diphosphate + 2 oxidized [2Fe-2S]-[ferredoxin] + H2O = (2E)-4-hydroxy-3-methylbut-2-enyl diphosphate + 2 reduced [2Fe-2S]-[ferredoxin] + 2 H(+) [RHEA:24488]
  dimethylallyl diphosphate + 2 oxidized [2Fe-2S]-[ferredoxin] + H2O = (2E)-4-hydroxy-3-methylbut-2-enyl diphosphate + 2 reduced [2Fe-2S]-[ferredoxin] + 2 H(+) [RHEA:24825]
  Cofactors: [4Fe-4S] cluster
  Function: Catalyzes the conversion of 1-hydroxy-2-methyl-2-(E)-butenyl 4-diphosphate (HMBPP) into a mixture of isopentenyl diphosphate (IPP) and dimethylallyl diphosphate (DMAPP). Acts in the terminal step of the DOXP/MEP pathway for isoprenoid precursor biosynthesis.
  Evidence for the pathway: by sequence model
